LRRK2
Mus musculus, iPTMnet

Note: the organism is that of the substrates

Substrates (phosphorylation sites) (11):
- Rab3d (RAB3D, member RAS oncogene family): T86 (UniProt); PMID 29125462
- Rab43 (RAB43, member RAS oncogene family): T80 (UniProt); PMID 29125462
- Rab3b (RAB3B, member RAS oncogene family): T86 (UniProt); PMID 29125462
- Rab8b (RAB8B, member RAS oncogene family): T72 (UniProt); PMID 29125462
- Rab12 (RAB12, member RAS oncogene family): S105 (UniProt); PMID 19144319
- Rab3c (RAB3C, member RAS oncogene family): T86 (UniProt); PMID 29125462
- Rab8a (RAB8A, member RAS oncogene family): T72 (UniProt); PMID 26824392
- Rab3a (RAB3A, member RAS oncogene family): T86 (UniProt); PMID 29125462
- Rab10 (RAB10, member RAS oncogene family): T73 (UniProt); PMID 26824392
- App (amyloid beta precursor protein): T743 (UniProt); PMID 28720718
- Rab35 (RAB35, member RAS oncogene family): T72 (UniProt); PMID 29125462
